Compound: (2Z,4E)-4-Amino-6-oxohepta-2,4-dienedioate
KEGG compound C21928

Properties:
- Formula: C7H7NO5
- Exact mass: 185.0324
- Mol weight: 185.1342

Reactions:
- 5-Aminosalicylate + Oxygen <=> (2Z,4E)-4-Amino-6-oxohepta-2,4-dienedioate (R12147, EC 1.13.11.86)

Cross-references:
- PubChem: 376218961
